Pathway figure: Oryza-Specific Orphan Protein Triggers Enhanced Resistance to Xanthomonas oryzae pv. oryzae in Rice
Paper: Oryza-Specific Orphan Protein Triggers Enhanced Resistance to Xanthomonas oryzae pv. oryzae in Rice. Hyeran Moon, et al. Front Plant Sci. 2022;13:859375. PMC8961030, F10

Caption: A model for Xio1 in XA21-mediated immunity. XA21 constitutively associates with somatic embryogenesis receptor kinase 2 (SERK2) (). A ROS-scavenging enzyme, APX, catalyzes the removal of H2O2 (ROS) (; ). XA21-mediated immunity is triggered by recognition of the sulfated microbial peptide, RaxX-sY, secreted from Xoo (). Upon the recognition, XA21 activates SA/ET-dependent defense responses and produces ROS rapidly (; ). Activation of SA/ET-mediated signaling pathway induces a set of defense-related genes and Xio1, which negatively regulates APX expression. Down-regulation of APX leads to additional ROS accumulation, which in turn induces immune response including the expression of PR genes and LOX. SA/ET-JA antagonism is a key strategy for the expressional regulation of Xio1, although the molecular mechanism remains to be investigated.
